Decrease, Cardiac ejection fraction
Key event 1533, AOP-Wiki

Level of organisation: Organ
Upstream events: Decrease, Cardiac contractility
Downstream events: Heart failure

Part of:
- L-type calcium channel blockade leading to heart failure via decrease in cardiac contractility (AOP 261, as key event)